Relations of Homo sapiens L-cystathionine dizwitterion in HumanCyc, through Pathway Commons
The pairs below are inferred automatically from reactions and complexes. Any citations are for those, not for the pair itself.

L-cystathionine dizwitterion is used to produce 2-aminobut-2-enoate.